Phosphatidylethanolamine biosynthesis in Pseudomonas paraeruginosa (strain DSM 24068 / PA7) (Pseudomonas aeruginosa (strain PA7))

Class: Phospholipid metabolism

Sub-pathway: phosphatidylethanolamine from CDP-diacylglycerol
Step 2 of 2: Phosphatidylserine decarboxylase proenzyme, gene psd (PSPA7_5686), UniProt A6VD70, EC 4.1.1.65
  a 1,2-diacyl-sn-glycero-3-phospho-L-serine + H(+) = a 1,2-diacyl-sn-glycero-3-phosphoethanolamine + CO2 [RHEA:20828]
  Cofactors: pyruvate
  Location: Cell membrane; Peripheral membrane protein
  Function: Catalyzes the formation of phosphatidylethanolamine (PtdEtn) from phosphatidylserine (PtdSer).
  Evidence for the pathway: by sequence model
